pentagalloylglucose biosynthesis

Organisms with evidence: Rhus typhina, Quercus rubra, Quercus robur
Source: PlantCyc 17.0

Steps:
1. UDP-α-D-glucose + gallate => 1-O-galloyl-β-D-glucose + UDP (EC 2.4.1.136; GALLATE-1-BETA-GLUCOSYLTRANSFERASE-RXN)
   enzyme: gallate-1-β-glucosyltransferase [Quercus rubra], gene not recorded. Note: The enzyme catalyzing the conversion of gallic acid to β-glucogallin has been identified and partially characterized in cell-free extracts of leaves from Quercus rubra. Although the enzyme catalyzed the esterification of various benzoic acids such as vanillic and veratric acid better than gallic acid this enzyme, i.e. gallate-1-β-glucosyltransferase was discussed as forming the first intermediate, i.e. β-glucogallin in the biosynthesis of gallotannins.
   enzyme: gallate 1-β-glucosyltransferase [Quercus robur], encoded by UGT84A13; evidence: PMID 24412325. Note: Utilizing a cDNA library obtained from Quercus robur swelling buds and young leaves the cDNA encoding a gallate 1-β-glucosyltransferase (UGT84A13) was isolated, cloned and recombinant expressed in E. coli. The gallate 1-β-glucosyltransferase was shown to prefer hydroxybenzoic acids, e.g. gallate to form the corresponding 1-O-β-D-glucose ester, e.g. 1-O-galloyl-β-D-glucose. Both compounds are natural occurring in abundance in Quercus robur leaves indicating the substrate specificity of the gallate 1-β-glucosyltransferase for gallate.
   enzyme: gallate-1-β-glucosyltransferase [Quercus robur], gene not recorded. Note: The enzyme activity promoting the conversion of gallic acid to β-glucogallin has been identified and partially characterized in cell-free extracts of leaves from Quercus robur. The enzyme, i.e. gallate-1-β-glucosyltransferase was discussed as catalyzing the first step in the biosynthesis of gallotannins.
2. 1-O-galloyl-β-D-glucose => 1-O,6-O-digalloyl-β-D-glucose + D-glucopyranose (EC 2.3.1.90; 2.3.1.90-RXN)
   enzyme: β-glucogallin O-galloyltransferase [Quercus robur], gene not recorded; inhibited by dithioerythritol, 2-sulfanylethan-1-ol. Note: The enzymatic activity catalyzing the second conversion towards pentagalloylglucose, i.e. the formation of 1,6-digalloylglucose from β-glucogallin has been identified in cell-free extracts from Quercus robur leaves. The enzyme, β-glucogallin O-galloyltransferase was partially purified and characterized. It has been demonstrated that β-glucogallin O-galloyltransferase utilizes β-glucogallin and specifically transfers its galloyl-moiety to the 6-O-position of the same compound. In conclusion, β-glucogallin serves both as acyl-donor and acceptor molecule in this reaction without the need of an additional cofactor.
3. 1-O,6-O-digalloyl-β-D-glucose => 1,2,6-trikis-O-galloyl-β-D-glucose + 6-O-galloylglucose (EC 2.3.1; RXN-8718)
   enzyme: l,6-di-O-galloylglucose: 1,6-di-O-galloylglucose 2-O-galloyltransferase [Rhus typhina], gene not recorded; inhibited by 1,2,3,4,6-pentagalloylglucose. Note: The enzyme catalyzing the formation of 1,2,6-trigalloylglucose, i.e. l,6-di-O-galloylglucose: 1,6-di-O-galloylglucose 2-O-galloyltransferase via an alternative route independent of β-glucogallin as acyl donor (compare 1-O,6-O-digalloyl-β-D-glucose + 1-O-galloyl-β-D-glucose => 1,2,6-trikis-O-galloyl-β-D-glucose + D-glucopyranose), has been identified and characterized in Rhus typhina. The reaction was defined as 'disproportionation' because only one substrate, i.e. 1,6-digalloylglucose was used forming 1,2,6-trigalloylglucose and the anomeric 6-O-galloyl glucose as the deacylated by-product. Higher substituted galloylglucose molecules than 1,6-digalloylglucose were inefficiently or not at all converted which was discussed due to sterically hindrance and the increasing inhibitory (tanning) properties of those compounds.
4. 1-O,6-O-digalloyl-β-D-glucose + 1-O-galloyl-β-D-glucose => 1,2,6-trikis-O-galloyl-β-D-glucose + D-glucopyranose (EC 2.3.1; RXN-8716)
   enzyme: β-glucogallin dikisgalloylglucose O-galloyltransferase [Rhus typhina], gene not recorded; activated by 1,2,3,4,6-pentagalloylglucose. Note: The enzymatic activity, i.e. β-glucogallin dikisgalloylglucose O-galloyltransferase catalyzing the formation of 1,2,6-triigalloylglucose from β-glucogallin has been identified in cell-free extracts from Rhus typhina leaves. The product of the reaction requiring beta-glucogallin as acyl donor and 1,6-digalloylglucose as acceptor molecule, i.e. 1,2,6-trikis-O-galloyl-β-D-glucose has been unambiguously identified. The partially purified protein was characterized demonstrating that the substrate specificity for the donor substrate was broad, also accepting a variety of 1-O-phenylcarboxyglucoses whereas the substrate specificity for the acceptor molecule, i.e. 1,6 -digalloylglucose was almost exclusive for that compound.
   follows step 2
5. 1,2,6-trikis-O-galloyl-β-D-glucose + 1-O-galloyl-β-D-glucose => 1,2,3,6-tetrakis-O-galloyl-β-D-glucose + D-glucopyranose (EC 2.3.1; RXN-8717)
   enzyme: β-glucogallin trikisgalloylglucose O-galloyltransferase [Quercus robur], gene not recorded. Note: The enzyme that catalyzes the position specific transfer of the galloyl moiety of beta-glucogallin to the 3-OH-position of 1,2,6-trigalloylglucose forming the 1,2,3,6-tetrakis-O-galloyl-β-D-glucose was identified in cell-free extracts from green acorns of Quercus robur. This enzyme, i.e. β-glucogallin trikisgalloylglucose O-galloyltransferase was also able to accept the isomer 1,3,6-trigalloylglucose as a substrate forming the same tetragalloylglucose as with the natural substrate 1,2,6-trigalloylglucose. Although 1,3,6-trigalloylglucose has been reported in plants it is not an intermediate of the pentagalloylglucose pathway in Quercus or Rhus, nevertheless its specificity indicates alternative routes in other plant species.
   follows step 3
6. 1,2,3,6-tetrakis-O-galloyl-β-D-glucose + 1-O-galloyl-β-D-glucose => 1,2,3,4,6-pentagalloylglucose + D-glucopyranose (EC 2.3.1.143; 2.3.1.143-RXN)
   enzyme: β-glucogallin tetrakisgalloylglucose O-galloyltransferase [Quercus robur], gene not recorded; evidence: PMID 2757399. Note: The final step in the formation of pentagalloylglucose is catalyzed by β-glucogallin tetrakisgalloylglucose O-galloyltransferase. This enzyme has been identified in and partially characterized from leaves of Quercus robur. The enzyme utilized β-glucogallin as galloyl donor specifically transferring its galloyl moiety to the 4-OH-position of 1,2,3,6-tetragalloylglucose. The isomeric compound 1,2,4,6-tetragalloylglucose could not be efficiently converted indicating the position specificity of this enzyme.

Genes (1): UGT84A13

Identifier: PWY-5475
Pathway class: Hydrolyzable Tannin Biosynthesis
Part of: superpathway of hydrolyzable tannin biosynthesis
Linked pathways: 1,2,3,4,6-pentagalloylglucose -> gallotannin biosynthesis -> cornusiin E biosynthesis
Expected taxonomic range: Magnoliopsida
References: PMID 15206456, 8991956, 14519822, 11423141, 16153405, 2757399

Summary:
General background: Hydrolyzable tannins (HT), divided in the two subclasses gallotannins (see gallotannin biosynthesis) and ellagitannins (see cornusiin E biosynthesis) are derivatives of pentagalloylglucose (1,2,3,4,6-penta-O-galloyl-β-D-glucopyranose). The category 'hydrolyzable tannins' is based on the classical definition of Freudenberg who distinguished condensed tannins (also referred to as proanthocyanins; flavonoid origin) and hydrolyzable tannins (esters of gallic acid with typically β-D-glucose). That class of compounds belongs to the more general 'plant polyphenols' (synonym vegetable tannins) which have been intensively studied in the last few decades (reviewed in [PMID 15206456] ). The name 'tannin' derived from the pronounced property of these compounds to precipitate proteins which has been used over the centuries for the tannery procedure to produce endurable leather from raw hides. Beside that, hydrolyzable tannins have many antimicrobial, antioxidant and antitumor properties used in human health care [PMID 8991956] and apply the varying amount of astringency as food components/phytonutrients [PMID 14519822]. Hydrolyzable tannins are widely distributed among plants but differ with regard to gallotannins (more restricted occurence) and ellagitannins (broad occurence) Hydrolyzable tannins and corresponding enzymes have been localized to the walls of leaf mesophyll cells, vitiating the former hypothesis of 'tannin vacuoles' as major sites for HT formation and deposition. The biogenesis of hydrolyzable tannins also followed a discernible seasonal pattern with galloylglucoses being formed in spring, a peak of ellagitannin biosynthesis observed in summer and tannin degradation taking place in fall [PMID 11423141]. The mono- to penta-substituted esters being generated on the biogenetic way towards pentagalloylglucose are also referred to as 'simple' galloylglucoses in contrast to the 'complex' galloylglucoses produced as the result of further galloylation of pentagalloylglucose [PMID 16153405]. However, that categorization does not indicate the tanning potential of the associated compounds. About the pathway: The biosynthesis towards pentagalloylglucose displays a high specificity with a defined metabolic sequence. The first step is the formation of β-glucogallin (1-O-galloyl-β-D-glucopyranose) from gallic acid catalyzed by the UDPG-dependent gallate-1-β-glucosyltransferase. This compound does not only function as the common acyl acceptor throughout the pentagalloylglucose biosynthetic pathway but exerts in addition a dual role as acyl donor indicating the characteristic of an energy-rich 'activated' compound. The further galloylation follows the metabolic sequence 1,6-digalloylglucose mediated by β-glucogallin O-galloyltransferase, 1,2,6-trigalloylglucose formed by the enzyme β-glucogallin dikisgalloylglucose O-galloyltransferase, 1,2,3,6-tetragalloylglucose being catalyzed by β-glucogallin trikisgalloylglucose O-galloyltransferase and finally 1,2,3,4,6-pentagalloylglucose that is formed by β-glucogallin tetrakisgalloylglucose O-galloyltransferase [PMID 2757399]. The formation of 1,2,6-trigalloylglucose can also be catalyzed by an enzyme, i.e. l,6-di-O-galloylglucose: 1,6-di-O-galloylglucose 2-O-galloyltransferase that has been isolated and characterized in Rhus typhina. This reaction gives rise to a alternative route, using only the substrate 1,6-digalloylglucose instead of the usual β-glucogallin, therefore defined as 'disproportionation'.
